Organism: Homo sapiens
Source: Surfaceome, functional category of intercellular communication
Parent category: transporter

Members (4):
- CLCNKB, TTYH1, TTYH2, TTYH3

Category: chloride channels